Organism: Escherichia coli str. K-12 substr. MG1655
Source: Abasy Atlas

Repressed targets (4):
- nadB (b2574), L-aspartate oxidase: strong evidence
- nadA (b0750), quinolinate synthase: weak evidence
- pnuC (b0751), nicotinamide riboside transporter: weak evidence
- pncB (b0931), nicotinate phosphoribosyltransferase: weak evidence

Regulon: nadR regulon
Regulator gene: b4390, DNA-binding transcriptional repressor/NMN adenylyltransferase NadR
